NFKB activation via the IKB degradation route is a common mechanism
Advancements in understanding and treating psoriasis: a comprehensive review of pathophysiology, diagnosis, and therapeutic approaches. Sai Chakith M. R., et al. PeerJ. 2025;13(NA). PMC12047224, F4

TRAF2, TRAF6, RIP, MALT1, and NEMO are all K63 polyubiquitinated in response to ligand interaction of certain membrane receptors. Through their interaction with TAB2 and TAB3, the polyubiquitin chains attract the TAK kinase complex. Activated TAK1 may phosphorylate and activate IKKβ, which in turn phosphorylates IκB bound to cytosolic NF-κB, causing its destruction by the proteasome and the βTrCP E3 ubiquitin ligase. The target genes are subsequently transactivated when free NF-κB moves to the nucleus. By removing K63 ubiquitinated chains from active TRAFs, RIP, and NEMO, deubiquitinating enzymes CYLD and A20 may prevent NF-κB activation. A20 may also stop NF-κB activation brought on by TNF-α by catalyzing the K48 ubiquitination of RIP, which results in its proteasomal destruction. The TNF receptor (TNFR1) not only encourages survival by activating NF-κB target genes, but it also increases antagonistic apoptotic pathways

Possible Homo sapiens genes, matched automatically to the figure's text: CYLD, MYD88, IRAK1, IRAK4, TRAF6, TAB2, TAB3, MALT1, TRADD, TRAF2, TRAF5, RIPK1, SPATA2, OTULIN
